A compound

Properties:
- Formula: C9H5NO4
- Exact mass: 191.0219
- Mol weight: 191.14

Reactions:
- this compound <=> Eumelanin (R06612)
- 2 5,6-Dihydroxyindole-2-carboxylate + Oxygen <=> 2 this compound + 2 H2O (R08965, EC 1.14.18.-)

Pathways:
- Tyrosine metabolism (map00350)
- Metabolic pathways (map01100)

Name of this compound: 5,6-Indolequinone-2-carboxylic acid
KEGG compound C17938

Cross-references:
- PubChem: 96024159
